Organism: Ateles belzebuth (White-bellied spider monkey)

Member: Cytochrome c oxidase subunit 8A, mitochondrial, gene COX8A, UniProt Q863G6
  Location: Mitochondrion inner membrane; Single-pass membrane protein
  Function: Component of the cytochrome c oxidase, the last enzyme in the mitochondrial electron transport chain which drives oxidative phosphorylation. The respiratory chain contains 3 multisubunit complexes succinate dehydrogenase (complex II, CII), ubiquinol-cytochrome c oxidoreductase (cytochrome b-c1 complex, complex III, CIII) and cytochrome c oxidase (complex IV, CIV), that cooperate to transfer electrons derived from NADH and succinate to molecular oxygen, creating an electrochemical gradient over the inner membrane that drives transmembrane transport and the ATP synthase. Cytochrome c oxidase is the component of the respiratory chain that catalyzes the reduction of oxygen to water. Electrons originating from reduced cytochrome c in the intermembrane space (IMS) are transferred via the dinuclear copper A center (CU(A)) of subunit 2 and heme A of subunit 1 to the active site in subunit 1, a binuclear center (BNC) formed by heme A3 and copper B (CU(B)). The BNC reduces molecular oxygen to 2 water molecules using 4 electrons from cytochrome c in the IMS and 4 protons from the mitochondrial matrix.
  Evidence for the pathway: by similarity
Member: Cytochrome c oxidase subunit 8B, mitochondrial, gene COX8B, UniProt Q863G0
  Location: Mitochondrion inner membrane; Single-pass membrane protein
  Function: Component of the cytochrome c oxidase, the last enzyme in the mitochondrial electron transport chain which drives oxidative phosphorylation. The respiratory chain contains 3 multisubunit complexes succinate dehydrogenase (complex II, CII), ubiquinol-cytochrome c oxidoreductase (cytochrome b-c1 complex, complex III, CIII) and cytochrome c oxidase (complex IV, CIV), that cooperate to transfer electrons derived from NADH and succinate to molecular oxygen, creating an electrochemical gradient over the inner membrane that drives transmembrane transport and the ATP synthase. Cytochrome c oxidase is the component of the respiratory chain that catalyzes the reduction of oxygen to water. Electrons originating from reduced cytochrome c in the intermembrane space (IMS) are transferred via the dinuclear copper A center (CU(A)) of subunit 2 and heme A of subunit 1 to the active site in subunit 1, a binuclear center (BNC) formed by heme A3 and copper B (CU(B)). The BNC reduces molecular oxygen to 2 water molecules using 4 electrons from cytochrome c in the IMS and 4 protons from the mitochondrial matrix.
  Evidence for the pathway: by similarity

Pathway: oxidative phosphorylation (energy metabolism) in Ateles belzebuth (White-bellied spider monkey).
